Pathway figure: Metformin Attenuates UVA-Induced Skin Photoaging by Suppressing Mitophagy and the PI3K/AKT/mTOR Pathway
Paper: Metformin Attenuates UVA-Induced Skin Photoaging by Suppressing Mitophagy and the PI3K/AKT/mTOR Pathway. Qiuyan Chen, et al. Int J Mol Sci. 2022 Jul;23(13):6960. PMC9266365, F8
Candidate Homo sapiens genes, from OCR of the figure and alias matching: PINK1, ATM, MTOR

Caption: UVA increases mitochondrial ROS levels and decreases mitochondrial membrane potential, leading to mitophagy, and induces DNA damage and activates PI3K/AKT/mTOR signaling pathway, which causes cell senescence, while metformin suppresses mitochondrial damage, mitophagy, and PI3K/AKT/mTOR signaling pathway response to UVA-induced photoaging.
